Polr2a (MGI:MGI:98086)
Organism: Mus musculus
Type: Gene Ontology causal activity model

Annotated activities:
- Polr2a has DNA binding [PMID 15601870]
- Polr2a has protein binding [PMID 14612417]
- Polr2a has protein binding; input Brd4 [PMID 22509028]
Other statements:
- Polr2a (located in not nucleolus) [PMID 16109376]
- Polr2a (located in nucleus) [PMID 16109376]